G cgb01240 in Corynebacterium glutamicum ATCC 13032 (part 1 of 2)
Subsystem of iCBG21FR (BioModels MODEL2102050001), a genome-scale metabolic model of Corynebacterium glutamicum ATCC 13032. It holds 149 reactions and 116 genes.

- 4-Aminobutanal + H2O + NAD+ → 4-Aminobutanoate + NADH + 2 H+ in the cytosol. Aminobutyraldehyde dehydrogenase (EC 1.2.1.3, 1.2.1.-, 1.2.1.19), encoded by lcl_NC_006958_1_prot_WP_011013661_1_441 or lcl_NC_006958_1_prot_WP_011013720_1_527 or lcl_NC_006958_1_prot_WP_011015295_1_2545.
- L-Glutamine + Chorismate → L-Glutamate + 4-amino-4-deoxychorismate in the cytosol. 4-amino-4-deoxychorismate synthase (EC 2.6.1.85), encoded by lcl_NC_006958_1_prot_WP_011265665_1_967.
- 4-amino-4-deoxychorismate → Pyruvate + H+ + 4-Aminobenzoate in the cytosol. 4-aminobenzoate synthase (EC 4.1.3.38), encoded by lcl_NC_006958_1_prot_WP_011015228_1_2459.
- 4-Aminobenzoate + 6-hydroxymethyl-dihydropterin pyrophosphate → Dihydropteroate + Diphosphate in the cytosol. Dihydropteroate synthase (EC 2.5.1.15), encoded by lcl_NC_006958_1_prot_WP_003853803_1_2569 or lcl_NC_006958_1_prot_WP_003855021_1_1078.
- L-Glutamate + Dihydropteroate + ATP → 7,8-Dihydrofolate + ADP + H+ + Phosphate in the cytosol. Dihydrofolate synthase (EC 6.3.2.12, 6.3.2.17), encoded by lcl_NC_006958_1_prot_WP_011265933_1_2258.
- 7,8-Dihydrofolate + H+ + NADPH ⇌ 5,6,7,8-Tetrahydrofolate + NADP+ in the cytosol. Dihydrofolate reductase (EC 1.5.1.3), encoded by lcl_NC_006958_1_prot_WP_011013924_1_819.
- 5,6,7,8-Tetrahydrofolate + L-Serine ⇌ 5,10-Methylenetetrahydrofolate + Glycine + H2O in the cytosol. Glycine hydroxymethyltransferase, reversible (EC 2.1.2.1), encoded by lcl_NC_006958_1_prot_WP_003856790_1_966.
- 5,10-Methylenetetrahydrofolate + NADP+ ⇌ 5,10-Methenyltetrahydrofolate + NADPH in the cytosol. Methylenetetrahydrofolate dehydrogenase (NADP) (EC 1.5.1.5), encoded by lcl_NC_006958_1_prot_WP_003860764_1_626.
- H2O + 5,10-Methenyltetrahydrofolate ⇌ H+ + 10-Formyltetrahydrofolate in the cytosol. Methenyltetrahydrofolate cyclohydrolase (EC 1.5.1.15, 3.5.4.9), encoded by lcl_NC_006958_1_prot_WP_003860764_1_626.
- 5,10-Methylenetetrahydrofolate + NAD+ → NADH + 5,10-Methenyltetrahydrofolate in the cytosol. Methylenetetrahydrofolate dehydrogenase  NAD (EC 1.5.1.15), encoded by lcl_NC_006958_1_prot_WP_003860764_1_626 or lcl_NC_006958_1_prot_WP_011013562_1_317.
- 4-Aminobenzoate + 2 Amino 4 hydroxy 6 hydroxymethyl 7 8 dihydropteridine diphosphate → Dihydropteroate + Diphosphate in the cytosol. Dihydropteroate synthase (EC 2.5.1.15), encoded by lcl_NC_006958_1_prot_WP_003853803_1_2569 or lcl_NC_006958_1_prot_WP_003855021_1_1078.
- Pyruvate + NAD+ + CoA → NADH + Acetyl-CoA + CO2 in the cytosol. Pyruvate dehydrogenase (EC 1.2.1.51, 1.8.1.4, 1.2.4.1, 1.2.1.-, 2.3.1.12), encoded by lcl_NC_006958_1_prot_WP_042383473_1_2879 or (lcl_NC_006958_1_prot_WP_011014958_1_2098 and lcl_NC_006958_1_prot_WP_011014985_1_2132) or (lcl_NC_006958_1_prot_WP_011013602_1_357 and lcl_NC_006958_1_prot_WP_011014958_1_2098 and lcl_NC_006958_1_prot_WP_011014985_1_2132).
- Pyruvate + Lipoamide + H+ → CO2 + S-Acetyldihydrolipoamide in the cytosol. Pyruvate dehydrogenase (lipoamide) (EC 1.2.4.1), encoded by lcl_NC_006958_1_prot_WP_011013602_1_357.
- 2-Oxoglutarate + L-Isoleucine ⇌ L-Glutamate + (S)-3-Methyl-2-oxopentanoate in the cytosol. Isoleucine transaminase (EC 2.6.1.42), encoded by lcl_NC_006958_1_prot_WP_011014956_1_2095.
- L-Leucine + 2-Oxoglutarate ⇌ L-Glutamate + 4-Methyl-2-oxopentanoate in the cytosol. Leucine transaminase (EC 2.6.1.42, 2.6.1.67, 2.6.1.6), encoded by lcl_NC_006958_1_prot_WP_011014956_1_2095.
- L-Glutamate + 3-Phosphohydroxypyruvate → 2-Oxoglutarate + O-Phospho-L-serine in the cytosol. Phosphoserine transaminase (EC 2.6.1.52), encoded by lcl_NC_006958_1_prot_WP_011013913_1_805.
- 2-Oxoglutarate + H+ + Thiamine diphosphate → Succinate semialdehyde-thiamin diphosphate anion + CO2 in the cytosol. 2-oxoglutarate decarboxylase (EC 4.1.1.71), encoded by lcl_NC_006958_1_prot_WP_011013670_1_455.
- Succinate semialdehyde-thiamin diphosphate anion + Isochorismate → Pyruvate + Thiamine diphosphate + 2-Succinyl-6-hydroxy-2,4-cyclohexadiene-1-carboxylate in the cytosol. 2-succinyl-6-hydroxy-2,4-cyclohexadiene 1-carboxylate synthase, encoded by lcl_NC_006958_1_prot_WP_011013670_1_455.
- 2-Succinyl-6-hydroxy-2,4-cyclohexadiene-1-carboxylate → O-Succinylbenzoate + H2O in the cytosol. O-succinylbenzoate-CoA synthase (EC 4.2.1.113), encoded by lcl_NC_006958_1_prot_WP_011013669_1_454.
- ATP + CoA + O-Succinylbenzoate → O-Succinylbenzoyl-CoA + AMP + Diphosphate in the cytosol. O-succinylbenzoate-CoA ligase (EC 6.2.1.26), encoded by lcl_NC_006958_1_prot_WP_011013532_1_281 or lcl_NC_006958_1_prot_WP_011013660_1_439.
- O-Succinylbenzoyl-CoA → 1,4-Dihydroxy-2-naphthoate + CoA in the cytosol. Naphthoate synthase (EC 4.1.3.36), encoded by lcl_NC_006958_1_prot_WP_003860502_1_451.
- All-trans-Octaprenyl diphosphate + 1,4-Dihydroxy-2-naphthoate → H+ + CO2 + Diphosphate + 2-Demethylmenaquinone 8 in the cytosol. 1,4-dihydroxy-2-naphthoate octaprenyltransferase, encoded by lcl_NC_006958_1_prot_WP_011013659_1_437.
- S-Adenosyl-L-methionine + H+ + 2-Demethylmenaquinone 8 → Menaquinol 8 + S-Adenosyl-L-homocysteine in the cytosol. S-adenosylmethione:2-demthylmenaquinone methyltransferase (menaquinone 8), encoded by lcl_NC_006958_1_prot_WP_011013674_1_459.
- 2-Oxoglutarate + L-Valine ⇌ L-Glutamate + 3-Methyl-2-oxobutanoate in the cytosol. Valine transaminase (EC 2.6.1.42, 2.6.1.6), encoded by lcl_NC_006958_1_prot_WP_011014956_1_2095.
- ATP + AMP ⇌ 2 ADP in the cytosol. Adenylate kinase (EC 2.7.4.3), encoded by lcl_NC_006958_1_prot_WP_003854403_1_537.
- Inorganic triphosphate + AMP ⇌ ADP + Diphosphate in the cytosol. Adenylate kinase (Inorganic triphosphate) (EC 2.7.4.3), encoded by lcl_NC_006958_1_prot_WP_003854403_1_537.
- GTP + AMP ⇌ GDP + ADP in the cytosol. Adentylate kinase (GTP) (EC 2.7.4.4, 2.7.4.10), encoded by lcl_NC_006958_1_prot_WP_003854403_1_537.
- GTP + L-Aspartate + IMP → Phosphate + GDP + 2 H+ + N6-(1,2-Dicarboxyethyl)-AMP in the cytosol. Adenylosuccinate synthase (EC 6.3.4.4), encoded by lcl_NC_006958_1_prot_WP_011015361_1_2640.
- 5-amino-1-(5-phospho-D-ribosyl)imidazole + 2 H+ → 4-Amino-5-hydroxymethyl-2-methylpyrimidine + Glycolaldehyde + Phosphate in the cytosol. 4 amino 5 hydroxymethyl 2 methylpyrimidine synthetase, encoded by lcl_NC_006958_1_prot_WP_011014273_1_1265.
- 4-Amino-5-hydroxymethyl-2-methylpyrimidine + ATP → 4-Amino-2-methyl-5-phosphomethylpyrimidine + H+ + ADP in the cytosol. Hydroxymethylpyrimidine kinase (ATP) (EC 2.7.1.49), encoded by lcl_NC_006958_1_prot_WP_011013969_1_886 or lcl_NC_006958_1_prot_WP_011014382_1_1422 or lcl_NC_006958_1_prot_WP_011015616_1_2941.
- 4-Amino-2-methyl-5-phosphomethylpyrimidine + ATP → ADP + 2-Methyl-4-amino-5-hydroxymethylpyrimidine diphosphate in the cytosol. Phosphomethylpyrimidine kinase (EC 2.7.4.7), encoded by lcl_NC_006958_1_prot_WP_011014382_1_1422 or lcl_NC_006958_1_prot_WP_011015616_1_2941.
- 4-Methyl-5-(2-phosphoethyl)-thiazole + H+ + 2-Methyl-4-amino-5-hydroxymethylpyrimidine diphosphate → Thiamin monophosphate + Diphosphate in the cytosol. Thiamine-phosphate diphosphorylase (EC 2.5.1.3), encoded by lcl_NC_006958_1_prot_WP_011014382_1_1422 or lcl_NC_006958_1_prot_WP_011014839_1_1934.
- ATP + Thiamin monophosphate → Thiamine diphosphate + ADP in the cytosol. Thiamine-phosphate kinase (EC 2.7.4.16), encoded by lcl_NC_006958_1_prot_WP_011014287_1_1280.
- 4-Amino-5-hydroxymethyl-2-methylpyrimidine + CTP → 4-Amino-2-methyl-5-phosphomethylpyrimidine + H+ + CDP in the cytosol. Hydroxymethylpyrimidine kinase (CTP), encoded by lcl_NC_006958_1_prot_WP_011014382_1_1422.
- ATP + CDP ⇌ ADP + CTP in the cytosol. Nucleoside-diphosphate kinase (ATP:CDP) (EC 2.7.4.6), encoded by lcl_NC_006958_1_prot_WP_003859294_1_2253.
- D-4'-Phosphopantothenate + L-Cysteine + CTP → Phosphate + H+ + N-((R)-4-Phosphopantothenoyl)-L-cysteine + CDP in the cytosol. Phosphopantothenate-cysteine ligase (EC 6.3.2.5), encoded by lcl_NC_006958_1_prot_WP_011014475_1_1559.
- H+ + N-((R)-4-Phosphopantothenoyl)-L-cysteine → CO2 + Pantetheine 4'-phosphate in the cytosol. Phosphopantothenoylcysteine decarboxylase (EC 4.1.1.36), encoded by lcl_NC_006958_1_prot_WP_011014475_1_1559 or lcl_NC_006958_1_prot_WP_011014543_1_1643.
- ATP + H+ + Pantetheine 4'-phosphate → Diphosphate + Dephospho-CoA in the cytosol. Pantetheine-phosphate adenylyltransferase (EC 2.7.7.3), encoded by lcl_NC_006958_1_prot_WP_003858828_1_1286.
- ATP + Dephospho-CoA → ADP + H+ + CoA in the cytosol. Dephospho-CoA kinase (EC 2.7.1.24), encoded by lcl_NC_006958_1_prot_WP_011014305_1_1320.
- D-4'-Phosphopantothenate + L-Cysteine + CTP → CMP + H+ + Diphosphate + N-((R)-4-Phosphopantothenoyl)-L-cysteine in the cytosol. Phosphopantothenate-cysteine ligase (EC 6.3.2.5), encoded by lcl_NC_006958_1_prot_WP_011014475_1_1559 or lcl_NC_006958_1_prot_WP_011014543_1_1643.
- UTP + 4-Amino-5-hydroxymethyl-2-methylpyrimidine → 4-Amino-2-methyl-5-phosphomethylpyrimidine + H+ + UDP in the cytosol. Hydroxymethylpyrimidine kinase (UTP), encoded by lcl_NC_006958_1_prot_WP_011014382_1_1422.
- GTP + 4-Amino-5-hydroxymethyl-2-methylpyrimidine → GDP + H+ + 4-Amino-2-methyl-5-phosphomethylpyrimidine in the cytosol. Hydroxymethylpyrimidine kinase (GTP), encoded by lcl_NC_006958_1_prot_WP_011014382_1_1422.
- Dihydroneopterin ⇌ 6-hydroxymethyl dihydropterin + Glycolaldehyde in the cytosol. Dihydroneopterin aldolase reversible (EC 4.1.2.25), encoded by lcl_NC_006958_1_prot_WP_003853806_1_2568.
- Glycolaldehyde + H2O + NAD+ → NADH + 2 H+ + Glycolate in the cytosol. Glycolaldehyde dehydrogenase (EC 1.2.1.21), encoded by lcl_NC_006958_1_prot_WP_011013720_1_527 or lcl_NC_006958_1_prot_WP_011015295_1_2545.
- H2O + 5-amino-1-(5-phospho-D-ribosyl)imidazole → 0.5 O2 + 4-Amino-5-hydroxymethyl-2-methylpyrimidine + Glycolaldehyde + Phosphate in the cytosol. 4 amino 5 hydroxymethyl 2 methylpyrimidine synthetase, encoded by lcl_NC_006958_1_prot_WP_011014273_1_1265.
- NAD+ + H2O + Formaldehyde → NADH + 2 H+ + Formate in the cytosol. Aldehyde dehydrogenase  formaldehyde  NAD (EC 1.2.1.46), encoded by lcl_NC_006958_1_prot_WP_003863269_1_315 or lcl_NC_006958_1_prot_WP_011013571_1_326 or lcl_NC_006958_1_prot_WP_011013720_1_527 or lcl_NC_006958_1_prot_WP_011015295_1_2545.
- NAD+ + H2O + Acetaldehyde → NADH + Acetate + 2 H+ in the cytosol. Aldehyde dehydrogenase (acetaldehyde, NAD) (EC 1.2.1.5, 1.2.1.3), encoded by lcl_NC_006958_1_prot_WP_011013720_1_527 or lcl_NC_006958_1_prot_WP_011015295_1_2545 or lcl_NC_006958_1_prot_WP_011015386_1_2669 or lcl_NC_006958_1_prot_WP_011265946_1_2345.
- H2O + Acetaldehyde + NADP+ → Acetate + NADPH + 2 H+ in the cytosol. Aldehyde dehydrogenase (acetaldehyde, NADP) (EC 1.2.1.5, 1.2.1.4, 1.2.1.-), encoded by lcl_NC_006958_1_prot_WP_011013720_1_527 or lcl_NC_006958_1_prot_WP_011015386_1_2669.
- H2O + NAD+ + Propanal → NADH + Propionate (n-C3:0) + 2 H+ in the cytosol. Aldehyde dehydrogenase  propanal  NAD, encoded by lcl_NC_006958_1_prot_WP_011013720_1_527 or lcl_NC_006958_1_prot_WP_011015295_1_2545.
- Aminoacetaldehyde + NAD+ + H2O → NADH + H+ + Glycine in the cytosol. Aldehyde dehydrogenase  aminoacetaldehyde  NAD, encoded by lcl_NC_006958_1_prot_WP_011013720_1_527 or lcl_NC_006958_1_prot_WP_011015295_1_2545.
- H2O + NAD+ + Butanal → NADH + 2 H+ + Butyrate (n-C4:0) in the cytosol. Aldehyde dehydrogenase (butanal, NAD), encoded by lcl_NC_006958_1_prot_WP_011013720_1_527 or lcl_NC_006958_1_prot_WP_011015295_1_2545.
- NAD+ + H2O + Hexanal → NADH + 2 H+ + Hexanoate (n-C6:0) in the cytosol. Aldehyde dehydrogenase  hexanal  NAD (EC 1.2.1.5, 1.2.1.36, 1.2.1.3, 1.2.1.48), encoded by lcl_NC_006958_1_prot_WP_011013720_1_527 or lcl_NC_006958_1_prot_WP_011015295_1_2545.
- Dihydroxyacetone phosphate + H2O → Dihydroxyacetone + Phosphate in the cytosol. Alkaline phosphatase (EC 3.1.3.1, 3.1.3.2, 3.1.3.-), encoded by lcl_NC_006958_1_prot_WP_011015136_1_2334.
- 5-amino-1-(5-phospho-D-ribosyl)imidazole + H2O → 4-Amino-2-methyl-5-phosphomethylpyrimidine + 4 H+ + 2 Formate in the cytosol. 4-amino-2-methyl-5-phosphomethylpyrimidine synthetase, encoded by lcl_NC_006958_1_prot_WP_011014273_1_1265.
- NAD+ + H2O + 5-amino-1-(5-phospho-D-ribosyl)imidazole → NADH + 4-Amino-2-methyl-5-phosphomethylpyrimidine + 3 H+ + 2 Formate in the cytosol. 4-amino-2-methyl-5-phosphomethylpyrimidine synthetase, encoded by lcl_NC_006958_1_prot_WP_011014273_1_1265.
- H+ + L-Aspartate → Beta-Alanine + CO2 in the cytosol. Aspartate 1-decarboxylase (EC 4.1.1.11, 4.1.1.15), encoded by lcl_NC_006958_1_prot_WP_003857183_1_135.
- Beta-Alanine + ATP + (R)-Pantoate → (R)-Pantothenate + AMP + Diphosphate + H+ in the cytosol. Pantothenate synthase (EC 6.3.2.1), encoded by lcl_NC_006958_1_prot_WP_011013399_1_114 or lcl_NC_006958_1_prot_WP_011015311_1_2563.
- (R)-Pantothenate + ATP → D-4'-Phosphopantothenate + H+ + ADP in the cytosol. Pantothenate kinase (EC 2.7.1.33), encoded by lcl_NC_006958_1_prot_WP_011014034_1_965.
- D-4'-Phosphopantothenate + ATP + L-Cysteine → AMP + N-((R)-4-Phosphopantothenoyl)-L-cysteine + H+ + Diphosphate in the cytosol. 4'-Phosphopantothenate:L-cysteine ligase (EC 6.3.2.5, 6.3.2.-), encoded by lcl_NC_006958_1_prot_WP_011014475_1_1559.
- NAD+ + H2O + Betaine aldehyde → NADH + 2 H+ + Glycine betaine in the cytosol. Betaine-aldehyde dehydrogenase (EC 1.2.1.8), encoded by lcl_NC_006958_1_prot_WP_011013720_1_527.
- H2O + Betaine aldehyde + NADP+ → 2 H+ + NADPH + Glycine betaine in the cytosol. Betaine-aldehyde dehydrogenase (EC 1.2.1.8), encoded by lcl_NC_006958_1_prot_WP_011013720_1_527.
- L-Cysteine + Dethiobiotin → L-Alanine + Biotin + 2 H+ in the cytosol. Biotin synthase (ala-L producing), encoded by lcl_NC_006958_1_prot_WP_003861135_1_73.
- 2 Sulfur + Dethiobiotin ⇌ Biotin + Hydrogen sulfide in the cytosol. Biotin synthase (EC 2.8.1.6), encoded by lcl_NC_006958_1_prot_WP_003861135_1_73.
- 2 ATP + Bicarbonate + H2O + L-Glutamine → L-Glutamate + Carbamoyl phosphate + Phosphate + 2 H+ + 2 ADP in the cytosol. Carbamoyl-phosphate synthase (glutamine-hydrolysing) (EC 6.3.5.5), encoded by lcl_NC_006958_1_prot_WP_003862217_1_1564 or lcl_NC_006958_1_prot_WP_011014478_1_1565.
- Carbamoyl phosphate + L-Aspartate → N-Carbamoyl-L-aspartate + H+ + Phosphate in the cytosol. Aspartate carbamoyltransferase (EC 2.1.3.2), encoded by lcl_NC_006958_1_prot_WP_003862210_1_1567.
- H2O + (S)-Dihydroorotate ⇌ N-Carbamoyl-L-aspartate + H+ in the cytosol. Dihydroorotase (EC 3.5.2.3), encoded by lcl_NC_006958_1_prot_WP_011014479_1_1566.
- 2 Ferrocytochrome c + 0.5 O2 → H2O + 2 Ferricytochrome c in the cytosol. CYO1b, encoded by lcl_NC_006958_1_prot_WP_003859659_1_2085 and lcl_NC_006958_1_prot_WP_011014455_1_1528 and lcl_NC_006958_1_prot_WP_011014951_1_2087 and lcl_NC_006958_1_prot_WP_011015188_1_2403.
- L-Cysteine → L-Alanine + Sulfur in the cytosol. Cysteine desulfurase, encoded by lcl_NC_006958_1_prot_WP_011014220_1_1196.
- Dethiobiotin + Sulfur → Biotin + 2 H+ in the cytosol. Biotin synthase (EC 2.8.1.6), encoded by lcl_NC_006958_1_prot_WP_003861135_1_73.
- (S)-Dihydroorotate + Menaquinone 6 ⇌ Orotate + Menaquinol 6 in the cytosol. DHORD3 (EC 1.3.3.1), encoded by lcl_NC_006958_1_prot_WP_011014420_1_1478.
- Diphosphate + Orotidine 5'-phosphate ⇌ 5-Phospho-alpha-D-ribose 1-diphosphate + Orotate in the cytosol. Orotate phosphoribosyltransferase (EC 2.4.2.10), encoded by lcl_NC_006958_1_prot_WP_003862850_1_2647.
- ATP + Nicotinate + 5-Phospho-alpha-D-ribose 1-diphosphate + H2O → Phosphate + Nicotinate D-ribonucleotide + ADP + Diphosphate in the cytosol. Nicotinic acid mononucleotide pyrophosphorylase (EC 6.3.4.21), encoded by lcl_NC_006958_1_prot_WP_011015184_1_2398.
- Nicotinate D-ribonucleotide + H+ + ATP ⇌ Deamino-NAD+ + Diphosphate in the cytosol. Nicotinate-nucleotide adenylyltransferase (EC 2.7.7.1, 2.7.7.18), encoded by lcl_NC_006958_1_prot_WP_011015061_1_2235.